MNXR117054: hyaluronan synthase

Reaction: UDP (MNXM1102128) + N-acetyl-alpha-D-glucosaminyl-[hyaluronan] (MNXM5172) = UDP-N-acetyl-alpha-D-glucosamine (MNXM1104529) + beta-D-glucuronosyl-[hyaluronan] (MNXM7412)
Not balanced or not checked.
Compounds:
- UDP (MNXM1102128; chebi:58223), C9H11N2O12P2, charge -3, SMILES O=C1C=CN([C@@H]2O[C@H](COP(=O)([O-])OP(=O)([O-])[O-])[C@@H](O)[C@H]2O)C(=O)N1
- N-acetyl-alpha-D-glucosaminyl-[hyaluronan] (MNXM5172; metacycM:Hyaluronan-NAc-glucosaminide), C8H14NO6*, charge 0, SMILES [*]O[C@H]1O[C@H](CO)[C@@H](O)[C@H](O)[C@H]1NC(C)=O
- UDP-N-acetyl-alpha-D-glucosamine (MNXM1104529; chebi:57705), C17H25N3O17P2, charge -2, SMILES CC(=O)N[C@H]1[C@@H](OP(=O)([O-])OP(=O)([O-])OC[C@H]2O[C@@H](N3C=CC(=O)NC3=O)[C@H](O)[C@@H]2O)O[C@H](CO)[C@@H](O)[C@@H]1O
- beta-D-glucuronosyl-[hyaluronan] (MNXM7412; metacycM:Hyaluronan-glucuronate-terminal), C7H10O6*, charge -1, SMILES [*]O[C@H]1O[C@H](C(=O)[O-])[C@@H](O)[C@H](O)[C@H]1C
EC numbers: 2.4.1.212 (hyaluronan synthase)

The same reaction in each source database:
- MetaCyc RXN-11627: UDP-N-acetyl-alpha-D-glucosamine + beta-D-glucuronosyl-[hyaluronan] = N-acetyl-alpha-D-glucosaminyl-[hyaluronan] + UDP
- ModelSEED rxn22002 (hyaluronan synthase; Alternating UDP-alpha-N-acetyl-D-glucosamine:beta-D-glucuronosyl-(1->3)-[nascent hyaluronan] 4-N-acetyl-beta-D-glucosaminyltransferase and UDP-alpha-D-glucuronate:N-acetyl-beta-D-glucosaminyl-(1->4)-[nascent hyaluronan] 3-beta-D-glucuronosyltransferase; RXN-11627.c; seHAS; spHAS): UDP-N-acetylglucosamine + Hyaluronan-glucuronate-terminal = UDP + Hyaluronan-NAc-glucosaminide
